NAD(+) biosynthesis in Pseudomonas fluorescens

Class: Cofactor biosynthesis

Sub-pathway: quinolinate from L-kynurenine
Step 1 of 3: Kynurenine 3-monooxygenase, gene kmo, UniProt Q84HF5, EC 1.14.13.9
  L-kynurenine + NADPH + O2 + H(+) = 3-hydroxy-L-kynurenine + NADP(+) + H2O [RHEA:20545] PMID:16973376, PMID:28604669, PMID:29429898
  Cofactors: FAD
  Evidence for the pathway: experimental (PMID:15066027)
Step 2 of 3: Kynureninase, gene kynU, UniProt P83788, EC 3.7.1.3
  L-kynurenine + H2O = anthranilate + L-alanine + H(+) [RHEA:16813] PMID:14756555
  3-hydroxy-L-kynurenine + H2O = 3-hydroxyanthranilate + L-alanine + H(+) [RHEA:25143] PMID:14756555
  Cofactors: pyridoxal 5'-phosphate
  Evidence for the pathway: by sequence model
Step 3 of 3: 3-hydroxyanthranilate 3,4-dioxygenase, gene nbaC, UniProt Q83V26, EC 1.13.11.6
  3-hydroxyanthranilate + O2 = (2Z,4Z)-2-amino-3-carboxymuconate 6-semialdehyde [RHEA:17953] PMID:12620844
  Cofactors: Fe(2+)
  Regulation: Inhibited by Zn(2+), Cu(2+) and Cd(2+).
  Function: Required for metabolism of 2-nitrobenzoic acid (2-NBA) (PubMed:12620844). Catalyzes the oxidative ring opening of 3-hydroxyanthranilate to 2-amino-3-carboxymuconate semialdehyde, which spontaneously cyclizes to quinolinate (PubMed:12620844).
  Evidence for the pathway: by sequence model
